Arhgef9(splice variant CB1)-Gphn-Nlgn2 complex
Organism: Mus musculus
Source: CORUM 5.0

Subunits:
- Arhgap32
- Gphn
- Nlgn2